Altered gene expression, P53 dependent apoptosis pathway
Key event 1923, AOP-Wiki

Level of organisation: Molecular

Part of:
- Aryl hydrocarbon receptor activation leading to impaired lung function through P53 toxicity pathway (AOP 419, as key event)